LOXL2 (lysyl oxidase-like 2)
Signalling relations curated in SPIKE. Organism: Homo sapiens.

- Interacts with: PDIA3 (IP) [PMID 17170699]; EGFL7 [PMID 18497746]